Organism: Homo sapiens

Complexes listed under this subunit:
1. [this subunit] x4 [PDB; PDB:3oq1, PDB:4hfr, PDB:2bel, PDB:3d3e, PDB:3bzu, PDB:3d5q, PDB:3hfg, PDB:4c7k]

Subunit: HSD11B1